Organism: Escherichia coli K-12 MG1655
Source: EcoCyc 27.1

Reaction steps:
1. H+ + L-lysine => CO2 + cadaverine (EC 4.1.1.18)
   enzyme: lysine decarboxylase, encoded by ldcC (b0186); cofactors: pyridoxal 5'-phosphate; inhibited by ppGpp, pppGpp, putrescine, spermidine; evidence: experimental, PMID 6767710, 6349639, 9339543, 9226257, 9534244, 21957966
   enzyme: lysine decarboxylase, encoded by cadA (b4131); cofactors: pyridoxal 5'-phosphate; inhibited by ppGpp, 6-aminohexanoate (competitive); Km L-lysine 420 µM, L-lysine 2000 µM; kcat L-lysine 30 /s; evidence: experimental, PMID 17209032, 6767710, 16301313, 21494223, 21278708, 21957966. Note: The enzyme was first studied in E. coli B [PMID 13208257, 13218704, 6353151, 4908533, 4590109, 4204273]. Data reported in [PMID 3887985] was obtained using the E. coli MRE600 strain (which is not a K-12 strain).
2. cadaverine + 2-oxoglutarate <=> 5-aminopentanal + L-glutamate (EC 2.6.1.82)
   enzyme: cadaverine aminotransferase, encoded by patA (b3073); cofactors: pyridoxal 5'-phosphate; Km cadaverine 370 µM; evidence: experimental, PMID 12617754, 28522202, 30498244. Note: The enzyme was assayed in a coupled reaction with PatD [PMID 30498244].
3. 5-aminopentanal + NAD+ + H2O => 5-aminopentanoate + NADH + 2 H+ (EC 1.2.1.19)
   enzyme: 5-aminopentanal dehydrogenase, encoded by patD (b1444); evidence: experimental, PMID 28522202, 30498244. Note: The enzyme was assayed in a coupled reaction with PatA [PMID 28522202, 30498244].
4. 5-aminopentanoate + 2-oxoglutarate <=> L-glutamate + glutarate semialdehyde (EC 2.6.1.48)
   enzyme: 5-aminovalerate transaminase, encoded by gabT (b2662); cofactors: pyridoxal 5'-phosphate; Km 5-aminopentanoate 439 µM; evidence: experimental, PMID 30498244. Note: The enzyme was assayed in a coupled reaction together with GabD [PMID 30498244].
   enzyme: 5-aminovalerate aminotransferase, encoded by puuE (b1302); cofactors: pyridoxal 5'-phosphate; Km 5-aminopentanoate 2510 µM; evidence: experimental, PMID 30498244. Note: The enzyme was assayed in a coupled reaction together with Sad [PMID 30498244].
5. glutarate semialdehyde + NADP+ + H2O => glutarate + NADPH + 2 H+ (EC 1.2.1.20)
   enzyme: glutarate-semialdehyde dehydrogenase, encoded by gabD (b2661); evidence: experimental, PMID 30498244. Note: The enzyme was assayed in a coupled reaction together with GabT [PMID 30498244].
   enzyme: glutarate-semialdehyde dehydrogenase, encoded by sad (b1525); evidence: experimental, PMID 30498244. Note: The enzyme was assayed in a coupled reaction together with PuuE [PMID 30498244].
6. glutarate + 2-oxoglutarate + oxygen => (S)-2-hydroxyglutarate + succinate + CO2 (EC 1.14.11.64)
   enzyme: glutarate dioxygenase, encoded by glaH (b2659); Km glutarate 650 µM, 2-oxoglutarate 100 µM; evidence: experimental, PMID 30498244
7. (S)-2-hydroxyglutarate + an electron-transfer-related quinone => 2-oxoglutarate + an electron-transfer-related quinol (EC 1.1.5.13)
   enzyme: L-2-hydroxyglutarate dehydrogenase, encoded by lhgD (b2660); cofactors: FAD; Km (S)-2-hydroxyglutarate 162 µM, (S)-2-hydroxyglutarate 95 µM; kcat (S)-2-hydroxyglutarate 0.08 /s; evidence: experimental, PMID 18390652, 30498244. Note: The enzyme is specific for the L form of 2-hydroxyglutarate [PMID 18390652].

Genes (10): ldcC, cadA, patA, patD, gabT, puuE, gabD, sad, glaH, lhgD

This is the pathway L-lysine degradation I

Identifier: PWY0-461
Pathway class: Lysine Degradation
Linked pathways: 5-aminopentanoate -> 4-aminobutanoate:H+ symporter; succinate -> TCA cycle I (prokaryotic)
Evidence: experimental
References: PMID 30498244

Summary:
About this pathway in E. coli

E. coli is able to achieve low growth on L-lysine as the sole source of nitrogen; however, unlike other bacteria, it is unable to utilize L-lysine as the sole source of carbon and energy. E. coli appears to utilize this lysine degradation pathway as an adaptation to stationary phase growth conditions [PMID 30498244]. 

The pathway was experimentally validated by tracing 13C- and 15N-labeled L-lysine in growth experiments [PMID 30498244].
